YGR109W-B (SGD:S000007347)
Organism: Saccharomyces cerevisiae S288C
Type: Gene Ontology causal activity model

Annotated activities:
- YGR109W-B has DNA-directed DNA polymerase activity [sequence similarity: PMID 9582191]
- YGR109W-B has RNA binding [sequence similarity: PMID 9582191]
- YGR109W-B has RNA nuclease activity [sequence similarity: PMID 9582191]
- YGR109W-B has RNA-directed DNA polymerase activity [sequence similarity: PMID 9582191]
- YGR109W-B acts in retrotransposition [sequence similarity: PMID 9582191]
- YGR109W-B has peptidase activity [sequence similarity: PMID 9582191]
- YGR109W-B has zinc ion binding [automatically integrated combinatorial: PMID 30358795]
Other statements:
- YGR109W-B (located in nucleus) [direct assay: PMID 9448009]
- YGR109W-B (located in retrotransposon nucleocapsid) [sequence similarity: PMID 9582191]